UDP-glucose biosynthesis

Organism: Arabidopsis thaliana
Source: AraCyc 15.0

Identifier: PWY-7343
Synonyms: UDP-D-glucose biosynthesis; UDP-α-D-glucose biosynthesis
Pathway class: UDP-sugar Biosynthesis
Evidence: experimental
References: PMID 4284510

Summary:
D-glucose is an extremely abundant monosaccharide that is used as an energy source in most organisms, from bacteria to humans. In humans D-glucose is the key source of energy, through aerobic respiration, but other organisms can also metabolize glucose by anaerobic respiration and fermentation.

D-Glucose is also used as a precursor for the synthesis of several important substances, such as cellulose and chitin. Many organisms store glucose as an energy and carbon reserve in the form of polymers such as starch and glycogen. In addition, D-glucose is often added onto certain proteins and lipids through glycosylation, which is often critical for their functioning.

The form of D-glucose used in biosynthesis is the activated sugar-nucleotide form, and usually the UDP-derived form UDP-α-D-glucose. This common activated form of glucose participates in a variety of enzymatic reactions in the cell, including the synthesis of many polysaccharaides (such as glycogen, starch, laminarin and cellulose), disaccharides (such as sucrose and α,α-trehalose) and a very large number of β-glucosides. It is also the starting molecule for the synthesis of many modified sugars that participate in the synthesis of surface polysaccharides such as the O-antigens of Gram-negative bacteria and the S-layer of Gram-positive bacteria (see superpathway of UDP-glucose-derived O-antigen building blocks biosynthesis).

UDP-α-D-glucose can be converted by the enzyme EC 5.1.3.2, UDP-glucose 4-epimerase into UDP-α-D-galactose, which is a precursor for many polysaccharides on its own.

It has been suggested that UDP-D-glucose can also act as an extracellular signaling molecule [PMID 12695547].

Reaction steps:
1. D-glucopyranose 6-phosphate <=> α-D-glucopyranose 1-phosphate (EC 5.4.2.2; PHOSPHOGLUCMUT-RXN)
   enzyme: intramolecular transferase, phosphotransferases, encoded by AT1G70820.1
   enzyme: phosphoglucomutase (glucose-cofactor), encoded by PGM (AT5G51820.1); evidence: computational
   enzyme: phosphoglucomutase, encoded by PGM (AT5G51820.1); evidence: computational, experimental, PMID 10954083, 10759515
   enzyme: AT1G70730.3, encoded by AT1G70730.3
   enzyme: AT5G17530.4, encoded by AT5G17530.4
   enzyme: AT1G23190.1, encoded by AT1G23190.1
2. H+ + α-D-glucopyranose 1-phosphate + UTP <=> UDP-α-D-glucose + diphosphate (EC 2.7.7.64, 2.7.7.9; GLUC1PURIDYLTRANS-RXN)
   enzyme: UTP:glucose-1-phosphate uridylyltransferase, encoded by AT5G52560.1; Km UDP-D-glucose 720 µM, diphosphate 160 µM, UTP 190 µM, α-D-glucopyranose 1-phosphate 420 µM; evidence: experimental, PMID 17341835, 16757173. Note: The Vmax for the forward reaction (UDP-Glc-forming) was measured as 5.76 +/- 0.38 nmol min^-1. The Vmax for the reverse reaction (Glc-1-P-forming) was measured as 4.95+/- 0.53 nmol min^-1. The kcat/Km value was 1.6 x 10^5 s^-1 M^-1 [PMID 16757173].  An activity of 84.3 +/- 2.4 units/mg protein, a kcat of 122 s^-1, and a kcat/Km of 5.3 x 10^5 M^-1 s^-1 was measured for this UDP-sugar formation reaction in the presence of 1 mM of the monosaccharide-1-P and 1 mM UTP. A somewhat different Km of 230 μM for α-D-glucopyranose 1-phosphate was also measured in this assay [PMID 17341835].
   enzyme: UTP:glucose-1-phosphate uridylyltransferase, encoded by AT3G03250.2; evidence: computational
   enzyme: UDP-glucose pyrophosphorylase, encoded by AT3G03250.1; evidence: experimental
   enzyme: UTP-glucose-1-phosphate uridylyltransferase, encoded by AT5G17310.2, AT3G56040.1; evidence: computational
   enzyme: AT5G52560.1, encoded by AT5G52560.1; evidence: computational
   enzyme: glucose-1-phosphate uridylyltransferase, encoded by AT2G35020.1; evidence: experimental, PMID 20557289

Genes (10): AT1G70820, PGM, PGM2, AT5G17530, PGM3, USP, UGP1, UGP2, UGP3, GlcNAc1pUT2
